Organism: Saccharomyces cerevisiae S288C

Components:
- FAB1 (1-phosphatidylinositol 3-phosphate 5-kinase FAB1, UniProt P34756)
- FIG4 (Polyphosphoinositide phosphatase, UniProt P42837)
- ATG18 (Autophagy-related protein 18, UniProt P43601)
- VAC7 (Vacuolar segregation protein 7, UniProt P53950)
- VAC14 (Vacuole morphology and inheritance protein 14, UniProt Q06708)

EC: 2.7.1.150, 3.1.3
Rhea reactions: RHEA:32955, RHEA:13609
Evidence: biological system reconstruction evidence based on inference from background scientific knowledge used in manual assertion (ECO:0005547)
References: PMID 24323921

Complex: PAS complex
Complex Portal accession: CPX-3088
Also called: PtdIns(3,5)P2 regulatory complex; PI(3,5)P2 regulatory complex

Role in the synthesis and turnover of the low abundance, signaling lipid phosphatidylinositol 3,5-bisphosphate (PtdIns(3,5)P2; CHEBI:16851). PtIns(3,2)P2 has been implicated in processes such as vacuole morphology, homeostasis, membrane scission, acidification and transport vesicle formation.

Properties: The complex contains both the Fab1 lipid kinase and Fig4 lipid phosphatase. Fig4 may also act as an activator of the Fab1 kinase. The complex also contains both an activator (Vac7) and an inhibitor (Atg18) of Fab1. A conformation change in the complex, in response to stress, could facilitate the rapid flux in PtdIns(3,5)P2 levels that occurs in response to various biological stimuli.

Gene Ontology: 1-phosphatidylinositol-3-phosphate 5-kinase activity (GO:0000285); ATP binding (GO:0005524); regulation of phosphatidylinositol biosynthetic process (GO:0010511); phosphatidylinositol-3,5-bisphosphate 5-phosphatase activity (GO:0043813); PAS complex (GO:0070772); 1-phosphatidyl-1D-myo-inositol 3,5-bisphosphate metabolic process (GO:1903100)